# MECP2 (methyl-CpG binding protein 2)

Organism: Homo sapiens
Source: OmniPath curated transcription factor targets

Targets, with the resources that list them (22):
- ABCB1 (ATP binding cassette subfamily B member 1): CollecTRI, DoRothEA, SIGNOR, TRRUST; PMID 11865062
- ALOX5 (arachidonate 5-lipoxygenase): CollecTRI, DoRothEA, SIGNOR, TRRUST; PMID 19781662
- BDNF (brain derived neurotrophic factor): CollecTRI, SIGNOR; PMID 14593183, 18599437
- CCND1 (cyclin D1): CollecTRI, DoRothEA, SIGNOR, TRRUST; PMID 15870696
- CDKL5 (cyclin dependent kinase like 5): CollecTRI, DoRothEA, TRRUST; PMID 16330482
- CRH (corticotropin releasing hormone): CollecTRI, SIGNOR; PMID 17108082
- DLL1 (delta like canonical Notch ligand 1): CollecTRI, SIGNOR; PMID 25420914
- DLX5 (distal-less homeobox 5): CollecTRI, DoRothEA, SIGNOR, TRRUST; PMID 19195802
- ESR1 (estrogen receptor 1): CollecTRI, DoRothEA, FANTOM4, SIGNOR, TRRUST; PMID 15870696, 21655924, 23242655
- FKBP5 (FKBP prolyl isomerase 5): CollecTRI, SIGNOR; PMID 16002417
- GAD1 (glutamate decarboxylase 1): CollecTRI, DoRothEA, SIGNOR, TRRUST; PMID 19029285
- GRIA2 (glutamate ionotropic receptor AMPA type subunit 2): CollecTRI, SIGNOR; PMID 22262897
- GRIN2B (glutamate ionotropic receptor NMDA type subunit 2B): CollecTRI, SIGNOR; PMID 18952054
- IGFBP3 (insulin like growth factor binding protein 3): CollecTRI, DoRothEA, SIGNOR, TRRUST; PMID 17278996
- MEF2C (myocyte enhancer factor 2C): CollecTRI, SIGNOR; PMID 18511691
- MGMT (O-6-methylguanine-DNA methyltransferase): CollecTRI, DoRothEA, SIGNOR, TRRUST; PMID 15657354
- NOTCH1 (notch receptor 1): CollecTRI, SIGNOR; PMID 25420914
- PTPN1 (protein tyrosine phosphatase non-receptor type 1): CollecTRI, SIGNOR; PMID 26214522
- RBFOX1 (RNA binding fox-1 homolog 1): CollecTRI, SIGNOR; PMID 18511691
- RELN (reelin): CollecTRI, DoRothEA, SIGNOR, TRRUST; PMID 19029285
- SGK1 (serum/glucocorticoid regulated kinase 1): CollecTRI, SIGNOR; PMID 16002417
- TFF1 (trefoil factor 1): CollecTRI, DoRothEA, SIGNOR, TRRUST; PMID 15870696
